Pathway: flavonoid biosynthesis
Organism: Solanum lycopersicum (Tomato) (Lycopersicon esculentum)

Class: Secondary metabolite biosynthesis

Member: Chalcone synthase 1, gene CHS1, UniProt P23418, EC 2.3.1.74
  (E)-4-coumaroyl-CoA + 3 malonyl-CoA + 3 H(+) = 2',4,4',6'-tetrahydroxychalcone + 3 CO2 + 4 CoA [RHEA:11128]
Member: Chalcone synthase 2, gene CHS2, UniProt P23419, EC 2.3.1.74
  (E)-4-coumaroyl-CoA + 3 malonyl-CoA + 3 H(+) = 2',4,4',6'-tetrahydroxychalcone + 3 CO2 + 4 CoA [RHEA:11128]
  Function: The primary product of this enzyme is 4,2',4',6'-tetrahydroxychalcone (also termed naringenin-chalcone or chalcone) which can under specific conditions spontaneously isomerize into naringenin.
